miRNA biogenesis pathway: The primary transcript of miRNA, called pri-miRNA is transcribed by RNA polymerase II, following which it is cleaved by Drosha
Cancer Stem Cells: Formidable Allies of Cancer. Neha Deshpande, et al. Indian J Surg Oncol. 2015 Dec;6(4):400-414. PMC4809849, Fig. 3

miRNA biogenesis pathway: The primary transcript of miRNA, called pri-miRNA is transcribed by RNA polymerase II, following which it is cleaved by Drosha. The precursor (pre)-miRNA so formed is exported into the cytoplasm where it is process by Dicer. The passenger strand is degraded when the mature miRNA strand is loaded onto Argonaute proteins to form the RNA-induced silencing complex (RISC). The mature miRNA within the RISC complex mostly binds to the 3′UTR of mRNAs to cause either mRNA degradation or translational repression

Candidate Homo sapiens genes, from OCR of the figure and alias matching: FBXW7, DICER1, DROSHA, SCPEP1
